Organism: Oceanospirillales/Alteromonadales
Source: RegPrecise 3
Regulator type: Transcription factor
Regulation mode: activator (repressor)
Genomes: Marinobacter aqueolei (18 genes); Saccharophagus degradans 2-40 (14 genes); Oceanobacter sp. RED65 (14 genes); Oceanospirillum sp. MED92 (5 genes); Marinobacter sp. ELB17 (17 genes); Chromohalobacter salexigens DSM 3043 (18 genes); Reinekea sp. MED297 (5 genes); Hahella chejuensis KCTC 2396 (10 genes); Teredinibacter turnerae T7901 (18 genes); Alcanivorax borkumensis SK2 (14 genes); Marinomonas sp. MWYL1 (5 genes); Cellvibrio japonicus Ueda107 (5 genes)
Most common sites: TGCTCTATTTTGGTGCA, TGCACCAATTGAGGGCG, CGCACCAATTCATTGCA, CGCACCACCATGGTGCA, TGCACCATAATTATGCG, TGCACCACGATGGTGCA

Regulated gene orthologs, most conserved first:
- ntrB (Nitrogen regulation protein NR(II) (EC 2.7.3.-)): 12 of 12 genomes (Maqu_0767, Sde_0500, RED65_16396, MED92_00655, MELB17_20031, Csal_0245, MED297_03707, HCH_01034, TERTU_4423, ABO_2260, Mmwyl1_0735, CJA_3536)
- ntrC (Nitrogen regulation protein NR(I), Fis family): 12 of 12 genomes (Maqu_0766, Sde_0499, RED65_16401, MED92_00660, MELB17_20036, Csal_0246, MED297_03702, HCH_01033, TERTU_4424, ABO_2259, Mmwyl1_0734, CJA_3537)
- glnA (Glutamine synthetase type I (EC 6.3.1.2)): 12 of 12 genomes (Maqu_0769, Sde_0502, RED65_16381, MED92_00650, MELB17_20021, Csal_0243, MED297_12572, HCH_01036, TERTU_4421, ABO_2262, Mmwyl1_0736, CJA_3534)
- glnK (Nitrogen regulatory protein P-II): 12 of 12 genomes (Maqu_0523, Sde_0232, RED65_07249, MED92_06736, MELB17_20756, Csal_3161, MED297_10311, HCH_06398, TERTU_4185, ABO_2530, Mmwyl1_3656, CJA_3392)
- amtB (Ammonium transporter): 12 of 12 genomes (Maqu_0522, Sde_0233, RED65_07254, MED92_06731, MELB17_20761, Csal_3162, MED297_10316, HCH_06399, TERTU_4184, ABO_2529, Mmwyl1_3657, CJA_3391)
- ureD (Urease accessory protein, UreD): 7 of 12 genomes (Maqu_2996, Sde_0218, RED65_07204, MELB17_05434, Csal_2308, TERTU_4209, ABO_2722)
- ureA (Urease, gamma subunit (EC 3.5.1.5)): 7 of 12 genomes (Maqu_2995, Sde_0219, RED65_07209, MELB17_05439, Csal_2307, TERTU_4208, ABO_2721)
- ureB (Urease, beta subunit (EC 3.5.1.5)): 7 of 12 genomes (Maqu_2994, Sde_0220, RED65_07214, MELB17_05444, Csal_2306, TERTU_4207, ABO_2720)
- ureC (Urease, alpha subunit (EC 3.5.1.5)): 7 of 12 genomes (Maqu_2993, Sde_0221, RED65_07219, MELB17_05449, Csal_2305, TERTU_4206, ABO_2719)
- ureE (Urease accessory protein, UreE): 7 of 12 genomes (Maqu_2992, Sde_0222, RED65_07224, MELB17_05454, Csal_2304, TERTU_4205, ABO_2718)
- ureF (Urease accessory protein, UreF): 7 of 12 genomes (Maqu_2991, Sde_0223, RED65_07229, MELB17_05459, Csal_2303, TERTU_4204, ABO_2716)
- ureG (Urease accessory protein, UreG): 7 of 12 genomes (Maqu_2990, Sde_0224, RED65_07234, MELB17_05464, Csal_2302, TERTU_4203, ABO_2715)
- urtA (Urea ABC transporter, substrate-binding component): 5 of 12 genomes (Maqu_3001, MELB17_05409, Csal_2313, HCH_04519, TERTU_4200)
- urtB (Urea ABC transporter, permease component 1): 5 of 12 genomes (Maqu_3000, MELB17_05414, Csal_2312, HCH_04517, TERTU_4199)
- urtC (Urea ABC transporter, permease component 2): 5 of 12 genomes (Maqu_2999, MELB17_05419, Csal_2311, HCH_04516, TERTU_4198)
- urtD (Urea ABC transporter, ATP-binding component 1): 5 of 12 genomes (Maqu_2998, MELB17_05424, Csal_2310, HCH_04515, TERTU_4197)
- urtE (Urea ABC transporter, ATP-binding component 2): 5 of 12 genomes (Maqu_2997, MELB17_05429, Csal_2309, HCH_04514, TERTU_4196)
- ureJ (Urease accessory protein, UreJ): 5 of 12 genomes (Maqu_2989, Sde_0225, RED65_07239, Csal_2301, ABO_2717)
- PF09694 (Conserved hypothetical protein, nitrogen assimilation associated): 4 of 12 genomes (Sde_0231, RED65_07244, TERTU_4186, ABO_1930)

Regulog: NtrC - Oceanospirillales/Alteromonadales
Biological process: Nitrogen assimilation
Effector: Phosphorylated NtrB, signal histidine kinase
Regulator family: Fis
